MNXR193638: reaction in the MetaNetX namespace

Reaction: UDP (MNXM1102128) + alpha-Neu5Ac-(2->3)-[alpha-D-Glc-(1->2)]-beta-D-Glc-(1->3)-alpha-D-GalNAc-PP-Und (MNXM1132703) + H(+) (MNXM1) = alpha-Neu5Ac-(2->3)-beta-D-Glc-(1->3)-alpha-D-GalNAc-PP-Und (MNXM1132702) + UDP-alpha-D-glucose (MNXM1364019)
Mass and charge balanced.
Compounds:
- UDP (MNXM1102128; chebi:58223), C9H11N2O12P2, charge -3, SMILES O=C1C=CN([C@@H]2O[C@H](COP(=O)([O-])OP(=O)([O-])[O-])[C@@H](O)[C@H]2O)C(=O)N1
- alpha-Neu5Ac-(2->3)-[alpha-D-Glc-(1->2)]-beta-D-Glc-(1->3)-alpha-D-GalNAc-PP-Und (MNXM1132703; metacycM:CPD-24055), C86H139N2O30P2, charge -3, SMILES CC(=O)N[C@H]1[C@@H](OP(=O)([O-])OP(=O)([O-])OC/C=C(/C)CC/C=C(/C)CC/C=C(/C)CC/C=C(/C)CC/C=C(/C)CC/C=C(/C)CC/C=C(/C)CC/C=C(/C)CC/C=C(\C)CC/C=C(\C)CCC=C(C)C)O[C@H](CO)[C@H](O)[C@@H]1O[C@@H]1O[C@H](CO)[C@@H](O)[C@H](O[C@]2(C(=O)[O-])C[C@H](O)[C@@H](NC(C)=O)[C@H]([C@H](O)[C@H](O)CO)O2)[C@H]1O[C@H]1O[C@H](CO)[C@@H](O)[C@H](O)[C@H]1O
- H(+) (MNXM1; mnx:PROTON), H, charge 1, SMILES [H+]
- alpha-Neu5Ac-(2->3)-beta-D-Glc-(1->3)-alpha-D-GalNAc-PP-Und (MNXM1132702; metacycM:CPD-24054), C80H129N2O25P2, charge -3, SMILES CC(=O)N[C@H]1[C@@H](OP(=O)([O-])OP(=O)([O-])OC/C=C(/C)CC/C=C(/C)CC/C=C(/C)CC/C=C(/C)CC/C=C(/C)CC/C=C(/C)CC/C=C(/C)CC/C=C(/C)CC/C=C(\C)CC/C=C(\C)CCC=C(C)C)O[C@H](CO)[C@H](O)[C@@H]1O[C@@H]1O[C@H](CO)[C@@H](O)[C@H](O[C@]2(C(=O)[O-])C[C@H](O)[C@@H](NC(C)=O)[C@H]([C@H](O)[C@H](O)CO)O2)[C@H]1O
- UDP-alpha-D-glucose (MNXM1364019; chebi:58885), C15H22N2O17P2, charge -2, SMILES O=C1C=CN([C@@H]2O[C@H](COP(=O)([O-])OP(=O)([O-])O[C@H]3O[C@H](CO)[C@@H](O)[C@H](O)[C@H]3O)[C@@H](O)[C@H]2O)C(=O)N1
EC numbers: 2.4.1

The same reaction in each source database:
- MetaCyc RXN-22078: UDP-alpha-D-glucose + alpha-Neu5Ac-(2->3)-beta-D-Glc-(1->3)-alpha-D-GalNAc-PP-Und => UDP + alpha-Neu5Ac-(2->3)-[alpha-D-Glc-(1->2)]-beta-D-Glc-(1->3)-alpha-D-GalNAc-PP-Und + H+
